A drug

Properties:
- Formula: C16H10ClF3N2O
- Exact mass: 338.0434
- Mol weight: 338.71

Efficacy:
- Anti-inflammatory

Targets:
- NCBP

Pathways of the targets:
- Nucleocytoplasmic transport (hsa03013)
- mRNA surveillance pathway (hsa03015)
- Spliceosome (hsa03040)

This drug is Obefazimod (USAN).
KEGG drug D12345

Classification:
- Target-based classification of drugs > Not elsewhere classified > Genetic information processing > Spliceosome > NCBP

Comment:
- Treatment of ulcerative colitis and Crohn's disease and rheumatoid arthritis

Cross-references:
- CAS: 1258453-75-6
- PubChem: 497620758
